The potential protective effects of PA in LPS-induced intestinal barrier dysfunction
Propionic Acid Targets the TLR4/NF-κB Signaling Pathway and Inhibits LPS-Induced Intestinal Barrier Dysfunction: In Vitro and In Vivo Studies. Randong Yang, et al. Front Pharmacol. 2020;11:573475. PMC7530265, F9

Schematic of the potential protective effects of PA in LPS-induced intestinal barrier dysfunction. PA is an effective substance that could prevent the LPS-induced intestinal barrier dysfunction via TLR4/NF-κB pathway.

Text mining of the figure suggests these Homo sapiens genes: TLR4, IL1B, NLRP3
